TAH18 (SGD:S000006252)
GO-CAM causal activity model. Organism: Saccharomyces cerevisiae S288C.

Annotated activities:
- TAH18 has NADPH-iron-sulfur [2Fe-2S] protein oxidoreductase activity [direct assay: PMID 20802492]
- TAH18 acts in nitric oxide biosynthetic process (part of cellular heat acclimation) [mutant phenotype: PMID 23159617]
- TAH18 acts in iron-sulfur cluster assembly [mutant phenotype: PMID 20802492]
- TAH18 acts in positive regulation of nitric oxide biosynthetic process [mutant phenotype: PMID 27178802]
- TAH18 has protein binding; input DRE2 [physical interaction: PMID 27178802]
Other statements:
- TAH18 (located in mitochondrion) [direct assay: PMID 19194512]